alpha-methylepinine
Rattus norvegicus, Comparative Toxicogenomics Database, MeSH C069512

Alpha-methylepinine results in decreased expression of protein:
- Gfap (PMID 10580546)
